L-Alanine + Glyoxylic acid = Pyruvic acid + Glycine ( Glycolysis and Gluconeogenesis )

Organism: Homo sapiens
Source: INOH (Pathway Commons 12) MI0020247

Steps:

Reaction 1: Transference
Reaction: Pyruvic acid + Glycine <=> Glyoxylic acid + L-Alanine
Takes place in: cell
Catalysed by: AGXT2 | AGXT

Members (2): AGXT, AGXT2